Caption: (A) The biosynthetic gene cluster of cyclotryprostatin from Penicillium brasilianum (ctp). (B) Proposed biosynthetic pathway of the isolated indole-diketopiperazines.
Paper: Discovery of Bioactive Indole-Diketopiperazines from the Marine-Derived Fungus Penicillium brasilianum Aided by Genomic Information. Ya-Hui Zhang, et al. Mar Drugs. 2019 Sep;17(9):514. PMC6781160, Figure 1
Pathway figure: The biosynthetic gene cluster of cyclotryprostatin from Penicillium brasilianum (ctp)
